Data on one enzyme class from the literature (BRENDA)
Reaction: dolichyl phosphate + H2O = dolichol + phosphate
Natural substrates and products in Rattus norvegicus: enzyme of the dolichol pathway, involved in the biosynthesis of glycoproteins of the asparagine type [Idoyaga-Vargas 1980]
Substrates and products in Rattus norvegicus: dolichyl phosphate + H2O -> dolichol + phosphate [Idoyaga-Vargas 1980, Rip 1981, Keller 1986, Boscoboinik 1984, Rip 1983, Belocopitow 1982, Rupar 1982, Bhat 1991]; (R)-dolichyl 19-phosphate + H2O -> dolichol + phosphate [Keller 1986]; (R,S)-dolichyl 11-phosphate + H2O -> dolichol + phosphate [Keller 1986]; (S)-dolichyl 19-phosphate + H2O -> dolichol + phosphate [Keller 1986]; alpha-trans-polyprenyl 19-phosphate + H2O -> alpha-trans-polyprenol + phosphate [Keller 1986]; cis-polyprenyl 19-phosphate + H2O -> cis-polyprenol + phosphate [Keller 1986]; dihydrosolanesyl phosphate + H2O -> dihydrosolanesol + phosphate [Keller 1986]; solanesyl phosphate + H2O -> solanesol + phosphate [Keller 1986]
Metals and ions in Rattus norvegicus: Mg2+ (no requirement) [Rip 1981]
Activators (+) in Rattus norvegicus: EDTA (enhances activity) [Idoyaga-Vargas 1980]; ADP (activates) [Boscoboinik 1984]; AMP (activates) [Boscoboinik 1984]; ATP (activates) [Boscoboinik 1984]; EDTA (activates) [Boscoboinik 1984]; glucose 1-phosphate (activates) [Boscoboinik 1984]; glucose 6-phosphate (activates) [Boscoboinik 1984]; phosphatidylcholine (activates) [Boscoboinik 1984]; phosphatidylethanolamine (activates) [Boscoboinik 1984]; sphingomyelin (activates) [Boscoboinik 1984]
Inhibitors (-) in Rattus norvegicus: lysophosphatidic acid [Rip 1981]; NaCl (100 mM, 37% inhibition) [Rip 1981]; NaF (14% inhibition at 2.5 mM, 65% inhibition at 25 mM) [Rip 1981]; phosphate (5 mM) [Rip 1981]; phosphatidic acid [Rip 1981]; dolichyl 11-phosphate (hydrolysis of solanesyl phosphate) [Keller 1986]; dolichyl 19-phosphate (hydrolysis of solanesyl phosphate) [Keller 1986]; farnesyl phosphate (hydrolysis of solanesyl phosphate) [Keller 1986]; polyprenyl 12-phosphate (hydrolysis of solanesyl phosphate) [Keller 1986]; polyprenyl 7-phosphate (hydrolysis of solanesyl phosphate) [Keller 1986]; solanesyl phosphate (hydrolysis of solanesyl phosphate) [Keller 1986]; NaF (slight inhibition) [Boscoboinik 1984]; phosphate [Boscoboinik 1984, Belocopitow 1982]; phosphatidic acid (0.00006 mg, 50% inhibition) [Boscoboinik 1984]; phosphatidylinositol [Boscoboinik 1984]; Ca2+ (16 mM CaCl2, 24% loss of activity) [Belocopitow 1982]; CoCl2 (16 mM, 31% inhibition) [Belocopitow 1982]; diphosphate [Belocopitow 1982]; dolichol [Belocopitow 1982]; Mn2+ (16 mM MnCl2, 35% inhibition) [Belocopitow 1982]; phosphatidylcholine [Belocopitow 1982]; phosphatidylethanolamine [Belocopitow 1982]
Ki in Rattus norvegicus: 0.00006 mM for phosphatidic acid [Boscoboinik 1984]
KM in Rattus norvegicus: 0.02 mM for dolichyl phosphate [Rip 1981]; 0.15 mM for dolichyl phosphate [Belocopitow 1982]
Localisation in Rattus norvegicus: intracellular (perikaryon) [Idoyaga-Vargas 1980]; plasma membrane [Idoyaga-Vargas 1980, Boscoboinik 1984]; plasma membrane (plasma membrane) [Rip 1981, Rupar 1982]; microsome (membrane) [Keller 1986]; microsome [Boscoboinik 1984, Belocopitow 1982, Rupar 1982]; microsome (highest activity in Golgi vesicles. Activity in smooth endoplasmic reticulum is 42% of that in Golgi membranes, activity in the rough endoplasmic reticulum is 11% of that in the Golgi membranes) [Rip 1983]; cytosol [Rupar 1982]; nucleus [Rupar 1982]
Source tissue in Rattus norvegicus: liver [Rip 1981, Keller 1986, Boscoboinik 1984, Rip 1983, Belocopitow 1982, Rupar 1982]; brain (embryonic brain cells, the enzyme is present at relatively low levels for the first 9 days in culture, but it increases steadily between days 9 and 30) [Bhat 1991]
Molecular weight in Rattus norvegicus: 300000 Da (gel filtration, sucrose density gradient centrifugation) [Boscoboinik 1984]
pH optimum in Rattus norvegicus: 6-7 [Rip 1981]
pH range in Rattus norvegicus: 5-9 (about 30% of maximal activity at pH 5 and 9) [Rip 1981]
Temperature optimum in Rattus norvegicus: 30 °C (dolichyl phosphate solution) [Boscoboinik 1984]; 37 °C (dolichyl phosphate particles) [Boscoboinik 1984]
Storage in Rattus norvegicus: -20°C, 24 h, 35% loss of activity [Boscoboinik 1984]
Natural substrates and products in Tetrahymena pyriformis: the enzyme is required for the regulation of the level of dolichyl phosphate and thus the rate of glycoprotein synthesis [Adrian 1979]
Substrates and products in Tetrahymena pyriformis: dolichyl phosphate + H2O -> dolichol + phosphate [Adrian 1979, Adrian 1981]; p-nitrophenyl phosphate + H2O -> p-nitrophenol + phosphate [Adrian 1979]
Metals and ions in Tetrahymena pyriformis: Mg2+ (hydrolysis of dolichyl phosphate requires Mg2+) [Adrian 1979]; Mg2+ (strong stimulation) [Adrian 1981]
Inhibitors (-) in Tetrahymena pyriformis: ethoxy formic anhydride (10 mM, 67% inhibition of dolichyl phosphate hydrolysis, no inhibition of p-nitrophenyl phosphate cleavage) [Adrian 1979]; Tartrate (inhibits hydrolysis of p-nitrophenyl phosphate, no inhibition of the hydrolysis of dolichyl phosphate) [Adrian 1979]; vanadium oxide (inhibits hydrolysis of p-nitrophenyl phosphate and dolichyl phosphate) [Adrian 1979]; Ca2+ [Adrian 1981]; F- [Adrian 1981]; Mn2+ (5 mM, strong inhibition) [Adrian 1981]; phosphate (0.18 M, 68.5% inhibition) [Adrian 1981]; phosphatidylcholine [Adrian 1981]; Vanadium oxide sulfate [Adrian 1981]
Localisation in Tetrahymena pyriformis: mitochondrial membrane (loosely bound to mitochondrial membranes) [Adrian 1981]; mitochondrion (loosely bound to membrane) [Adrian 1981]; enzyme in the exponential growth phase contains more of this enzymic activity than cells in stationary or lag phase [Adrian 1981]
Molecular weight in Tetrahymena pyriformis: 63000 Da (and a second enzyme form of 500000 Da, gel filtration) [Adrian 1981]; 500000 Da (and a second enzyme form of 63000 Da, gel filtration) [Adrian 1981]
pH optimum in Tetrahymena pyriformis: 5-6 [Adrian 1979]
Temperature optimum in Tetrahymena pyriformis: 40 °C (reaction rate increases up to) [Adrian 1979]
Thermal stability in Tetrahymena pyriformis: 50 °C (10 min, 75% loss of activity) [Adrian 1979]; 60 °C (10 min, complete loss of activity) [Adrian 1979]
Storage in Tetrahymena pyriformis: -20°C, stable for several months [Adrian 1979]
Substrates and products in Sus scrofa: dolichyl phosphate + H2O -> dolichol + phosphate (S and R-dolichyl phosphate) [Scher 1985]; C95-dolichyl phosphate + H2O -> ? [Frank 1998]; citronellyl-phosphate + H2O -> citronelol + phosphate [Frank 1998]; dioleoylphosphatidic acid + H2O -> 1,2-dioleoylglycerol + phosphate [Frank 1998]; dolichyl phosphate + H2O -> dolichol + phosphate (C95-dolichyl phosphate, C100-dolichyl phosphate, C90-dolichyl phosphate, C55-dolichyl phosphate) [Frank 1998]
Metals and ions in Sus scrofa: Mg2+ (Mg2+-independent) [Frank 1998]
Inhibitors (-) in Sus scrofa: Co2+ [Frank 1998]; diethyldicarbonate [Frank 1998]; F- [Frank 1998]; Mn2+ [Frank 1998]; NEM [Frank 1998]; orthovanadate [Frank 1998]; Phenylglyoxal [Frank 1998]; Zn2+ [Frank 1998]
KM in Sus scrofa: 0.12 mM for dolichyl phosphate (enzyme from grey matter of prenatal subjects) [Scher 1985]; 0.13 mM for dolichyl phosphate (enzyme from grey matter of adults) [Scher 1985]; 0.045 mM for C95-dolichyl phosphate [Frank 1998]
Specific activity in Sus scrofa: 2.59 µmol/min/mg [Frank 1998]
Localisation in Sus scrofa: microsome [Scher 1985, Frank 1998]
Source tissue in Sus scrofa: brain (white glial-enriched matter and grey neuronal-enriched matter) [Scher 1985]; brain [Frank 1998]
Subunits in Sus scrofa: x * 33000, SDS-PAGE [Frank 1998]
Molecular weight in Sus scrofa: 33000 Da (x * 33000, SDS-PAGE) [Frank 1998]
pH optimum in Sus scrofa: 7 [Frank 1998]
Substrates and products in Bos taurus: dolichyl phosphate + H2O -> dolichol + phosphate [Sumbilla 1988, Burton 1981, Frank 1998]
Activators (+) in Bos taurus: EDTA (slight stimulation) [Sumbilla 1988]
Inhibitors (-) in Bos taurus: F- (10 mM, 99% inhibition) [Sumbilla 1988]; Mn2+ (10 mM, 57% inhibition) [Sumbilla 1988, Burton 1981]; phosphate (10 mM, 75% inhibition) [Sumbilla 1988]; retinyl monophosphate [Sumbilla 1988, Burton 1981]; Ca2+ (CaCl2) [Burton 1981]; MgCl2 (weak inhibition) [Burton 1981]; NaF (10 mM, 82% loss of activity) [Burton 1981]; F- [Frank 1998]; Mn2+ [Frank 1998]
KM in Bos taurus: 0.2 mM for dolichyl phosphate [Sumbilla 1988, Burton 1981]
Localisation in Bos taurus: microsome [Sumbilla 1988, Frank 1998]; plasma membrane (plasma membrane) [Sumbilla 1988]; plasma membrane (synaptic) [Sumbilla 1988]; plasma membrane [Burton 1981]
Source tissue in Bos taurus: myelin [Sumbilla 1988]; brain [Burton 1981, Frank 1998]
pH optimum in Bos taurus: 6.5-7.5 [Sumbilla 1988]
pH range in Bos taurus: 5-9 (pH 5: about 35% of maximal activity, pH 9: about 50% of maximal activity) [Burton 1981]
Thermal stability in Bos taurus: 60 °C (3 min, 2% loss of activity) [Burton 1981]
Natural substrates and products in Glycine max: the enzyme regulates the dolichyl phosphate levels together with the dolichol kinase by interconversion of dolichyl phosphate and dolichol [Ravi 1986]
Substrates and products in Glycine max: dolichyl phosphate + H2O -> dolichol + phosphate [Ravi 1986, Ravi 1983]; phytanyl phosphate + H2O -> phytanol + phosphate [Ravi 1986]
Activators (+) in Glycine max: EDTA (enhances activity) [Ravi 1983]; phosphatidylcholine (0.1 mM, slight stimulation) [Ravi 1983]; phosphatidylethanolamine (0.1 mM, slight stimulation) [Ravi 1983]
Inhibitors (-) in Glycine max: lysophosphatidic acid (0.1 mM or 1 mM) [Ravi 1983]; phosphatidic acid (0.1 mM or 1 mM, competitive) [Ravi 1983]; phosphatidylcholine (1 mM) [Ravi 1983]; phosphatidylethanolamine (1 mM) [Ravi 1983]
KM in Glycine max: 0.005 mM for dolichyl phosphate [Ravi 1983]
Localisation in Glycine max: microsome (rough and smooth endoplasmic reticulum and Golgi) [Ravi 1986]; microsome [Ravi 1983]
Source tissue in Glycine max: seedling [Ravi 1986]; cotyledon [Ravi 1983]
pH optimum in Glycine max: 5-10 (pH 5: about 35% of maximal activity, pH 10.0: about 85% of maximal activity) [Ravi 1983]; 7-9 [Ravi 1983]
Substrates and products in Homo sapiens: dolichyl phosphate + H2O -> dolichol + phosphate [Wedgwood 1980]
Inhibitors (-) in Homo sapiens: phosphate [Wedgwood 1980]
KM in Homo sapiens: 0.2 mM for dolichyl phosphate (in presence of Triton X-100) [Wedgwood 1980]
Localisation in Homo sapiens: plasma membrane [Wedgwood 1980]
Source tissue in Homo sapiens: lymphocyte [Wedgwood 1980]
pH optimum in Homo sapiens: 6.5 [Wedgwood 1980]
pH range in Homo sapiens: 5-8 (50% of maximal activity at pH 5 and at pH 8) [Wedgwood 1980]
Natural substrates and products in Tetrahymena pyriformis WH14: the enzyme is required for the regulation of the level of dolichyl phosphate and thus the rate of glycoprotein synthesis [Adrian 1979]
Substrates and products in Tetrahymena pyriformis WH14: dolichyl phosphate + H2O -> dolichol + phosphate [Adrian 1979]; p-nitrophenyl phosphate + H2O -> p-nitrophenol + phosphate [Adrian 1979]

Enzyme: EC 3.1.3.51: dolichyl-phosphatase.
Class: Hydrolases > Acting on ester bonds > Phosphoric-monoester hydrolases
Synonyms: dolichol phosphatase, dolichol monophosphatase, dolichyl monophosphate phosphatase, phosphatase, dolichol, dolichyl phosphate phosphatase, polyisoprenyl phosphate phosphatase, polyprenylphosphate phosphatase, dol-P phosphatase, dolichol phosphate phosphatase
BRENDA pathways: degradation of aromatic, nitrogen containing compounds
KEGG pathways: Aminobenzoate degradation; Microbial metabolism in diverse environments; N-Glycan biosynthesis
Protein in Rattus norvegicus: studied in [Idoyaga-Vargas 1980, Rip 1981, Keller 1986, Boscoboinik 1984, Rip 1983, Belocopitow 1982, Rupar 1982, Bhat 1991]
Protein in Tetrahymena pyriformis: studied in [Adrian 1979, Adrian 1981]
Protein in Sus scrofa: studied in [Scher 1985, Frank 1998]
Protein in Bos taurus: calf [Sumbilla 1988, Burton 1981]; studied in [Frank 1998]
Protein in Glycine max: studied in [Ravi 1986, Ravi 1983]
Protein in Homo sapiens: studied in [Wedgwood 1980]
Protein in Tetrahymena pyriformis WH14: studied in [Adrian 1979]

References:
[Ravi 1986] Ravi, K.; Rip, J.W.; Carroll, K.K. Submicrosomal distribution of dolichol kinase and dolichyl phosphate phosphatase in the microsomes of germinating soybeans (1986), Biochim. Biophys. Acta, 884, 497-501.
[Adrian 1979] Adrian, G.S.; Keenan, R.W. A dolichyl phosphate-cleaving acid phosphatase from Tetrahymena pyriformis (1979), Biochim. Biophys. Acta, 575, 431-438.
[Wedgwood 1980] Wedgwood, J.F.; Strominger, J.L. Enzymatic activities in cultured human lymphocytes that dephosphorylate dolichyl pyrophosphate and dolichyl phosphate (1980), J. Biol. Chem., 255, 1120-1123.
[Idoyaga-Vargas 1980] Idoyaga-Vargas, V.; Belocopitow, E.; Mentaberry, A.; Carminatti, H. A phosphatase acting on dolichyl phosphate in membranes from neuronal perikarya (1980), FEBS Lett., 112, 63-66.
[Rip 1981] Rip, J.W.; Rupar, C.A.; Chaudhary, N.; Carroll, K.K. Localization of a dolichyl phosphate phosphatase in plasma membranes of rat liver (1981), J. Biol. Chem., 256, 1929-1934.
[Keller 1986] Keller, R.K.; Adair, W.L.; Cafmeyer, N.; Simion, F.A.; Fleischer, B.; Fleischer, S. Characterization of polyisoprenyl phosphate phosphatase activity in rat liver (1986), Arch. Biochem. Biophys., 249, 207-214.
[Scher 1985] Scher, M.G.; Sumbilla, C.M.; Waechter, Ch.J. Dolichyl phosphate metabolism in brain. Developmental increase in polyisoprenyl phosphate phosphatase activity (1985), J. Biol. Chem., 260, 13742-13746.
[Sumbilla 1988] Sumbilla, C.; Waechter, C.J. Dolichol kinase, phosphatase, and esterase activity in calf brain (1988), Methods Enzymol., 111, 471-482.
[Burton 1981] Burton, W.A.; Scher, M.G.; Waechter, C.J. Enzymatic dephosphorylation of endogenous and exogenous dolichyl monophosphate by calf brain membranes (1981), Arch. Biochem. Biophys., 208, 409-417.
[Boscoboinik 1984] Boscoboinik, D.O.; Morera, S.; Belocopitow, E. Dolichyl phosphate phosphatase in rat liver microsomes. Avoidance of the use of detergent in testing the effect of phospholipids on dolichyl phosphate phosphatase (1984), Biochim. Biophys. Acta, 794, 41-48.
[Rip 1983] Rip, J.W.; Chaudhary, N.; Carroll, K.K. The submicrosomal distribution of dolichyl phosphate and dolichyl phosphate phosphatase in rat liver (1983), J. Biol. Chem., 258, 14926-14930.
[Belocopitow 1982] Belocopitow, E.; Boscoboinik, D. Dolichyl-phosphate phosphatase and dolichyl-diphosphate phosphatase in rat-liver microsomes (1982), Eur. J. Biochem., 125, 167-173.
[Rupar 1982] Rupar, C.A.; Rip, J.W.; Chaudhary, N.; Carroll, K.K. The subcellular localization of enzymes of dolichol metabolism in rat liver (1982), J. Biol. Chem., 257, 3090-3094.
[Adrian 1981] Adrian, G.S.; Keenan, R.W. Dolichyl phosphate phosphatase from Tetrahymena pyriformis (1981), Biochem. J., 197, 233-238.
[Ravi 1983] Ravi, K.; Rip, J.W.; Carroll, K.K. Characterization of dolichol and dolichyl phosphate phosphatase from soya beans (Glycine max) (1983), Biochem. J., 213, 513-518.
[Bhat 1991] Bhat, N.R.; Frank, D.W.; Wolf, M.J.; Waechter, C.J. Developmental changes in enzymes involved in dolichyl phosphate metabolism in cultured embryonic rat brain cells (1991), J. Neurochem., 56, 339-344.
[Frank 1998] Frank, D.W.; Waechter, C.J. Purification and characterization of a polyisoprenyl phosphate phosphatase from pig brain (1998), J. Biol. Chem., 273, 11791-11798.